5-L-Glutamyl-taurine
KEGG compound C05844
Also called: 5-Glutamyl-taurine; Glutaurine

Properties
* Formula: C7H14N2O6S
* Exact mass: 254.0573
* Mol weight: 254.26

Reactions
* (5-L-Glutamyl)-peptide + Taurine <=> Peptide + 5-L-Glutamyl-taurine (R01687, EC 2.3.2.2)

Pathways
* Taurine and hypotaurine metabolism (map00430)

Cross-references
* CAS: 56488-60-9
* PubChem: 8137
* ChEBI: 27694
* J-GLOBAL: J12.619E
